AT1G12640, lysophosphatidylcholine acyltransferase 1 (Arabidopsis thaliana)

Lipid-related gene in the LIPID MAPS Proteome Database (LMP010587). Gene ID 837820. UniProt F4IDU4.

Synonyms: T12C24.17; T12C24_17
EC Number: 2.3.1.-
Catalytic Activity: Acyl-CoA + 1-acyl-sn-glycero-3- phosphatidylserine = CoA + 1,2-diacyl-sn-glycero-3- phosphatidylserine.
Catalytic Activity: Acyl-CoA + 1-acyl-sn-glycero-3- phosphoethanolamine = CoA + 1,2-diacyl-sn-glycero-3- phosphoethanolamine.
Catalytic Activity: Acyl-CoA + 1-acyl-sn-glycero-3-phosphocholine = CoA + 1,2-diacyl-sn-glycero-3-phosphocholine.
Disruption Phenotype: No visible phenotype under normal growth conditions, but the double mutants lpcat1 and lpcat2-2 show increased contents of very-long-chain fatty acids and decreased polyunsaturated fatty acids in seed triacylglycerols. {ECO:0000269 PubMed:22233193, ECO:0000269 PubMed:22932756, ECO:0000269 PubMed:23150634}.
Function: Lysophospholipid acyltransferase with broad specificity. Mediates the conversion of lysophosphatidylethanolamine (1-acyl- sn-glycero-3-phosphoethanolamine or LPE) into phosphatidylethanolamine (1,2-diacyl-sn-glycero-3- phosphoethanolamine or PE) (LPEAT activity). Catalyzes the acylation of lysophosphatidylserine (1-acyl-2-hydroxy-sn-glycero- 3-phospho-L-serine or LPS) into phosphatidylserine (1,2-diacyl-sn- glycero-3-phospho-L-serine or PS) (LPSAT activity). Can convert lysophosphatidylcholine (1-acyl-sn-glycero-3-phosphocholine or LPC) into phosphatidylcholine (1,2-diacyl-sn-glycero-3- phosphocholine or PC) (LPCAT activity) Can also utilizes lysophosphatidylglycerol (LPG) as substrate in vitro. Has neither activity towards lysophosphatidic acid (LPA) nor lysophosphatidylinositol (LPI). Lysophospholipid acyltransferases (LPLATs) catalyze the reacylation step of the phospholipid remodeling pathway also known as the Lands cycle. The primary function of the Lands cycle is to provide a route for acyl remodeling to modify fatty acid (FA) composition of phospholipids derived from the Kennedy pathway. Is involved in PC acyl editing and phosphocholine headgroup exchange between PC and diacylglycerols. This processes control the majority of acyl fluxes through PC to provide polyunsaturated fatty acids for triacylglycerols synthesis in seeds. {ECO:0000269 PubMed:18154737, ECO:0000269 PubMed:22932756, ECO:0000269 PubMed:23150634}.
Similarity: Belongs to the membrane-bound acyltransferase family. {ECO:0000305}.
Subcellular Location: Endoplasmic reticulum membrane {ECO:0000305 PubMed:22923678}; Multi-pass membrane protein {ECO:0000305 PubMed:22923678}.
Tissue Specificity: Expressed in roots, rosette leaves, petals, stigma, chalazal endosperm of developing seeds and vascular bundles of siliques. {ECO:0000269 PubMed:23150634}.
KEGG pathways: Ether lipid metabolism; Glycerolipid metabolism; Glycerophospholipid metabolism
Reactome pathways: Acyl chain remodelling of PI
GO function: 1-acylglycerophosphocholine O-acyltransferase activity (IEA); lysophospholipid acyltransferase activity (IGI); transferase activity, transferring acyl groups (IDA)
GO process: glycerolipid biosynthetic process (IMP); phospholipid biosynthetic process (IEA); triglyceride biosynthetic process (IGI)
GO component: endoplasmic reticulum (IDA); integral component of membrane (IEA); plasma membrane (IDA)
Domains: Membrane bound O-acyl transferase, MBOAT